# Alclometasone
KEGG drug group DG00415

Class
- Anti-inflammatory
- DG01955  Corticosteroid
- DG02068  Glucocorticoid

Members
- D07116  Alclometasone (INN)
- D01820  Alclometasone dipropionate (JAN/USP)  <JP/US>

Comment
- ATC code: D07AB10 S01BA10
